Target: R3HCC1
Organism: Homo sapiens
Identifier: Q9Y3T6
Protein name: R3H and coiled-coil domain-containing protein 1

Regulation collected from pathway and interaction resources:
AR (Androgen receptor) regulates transcription of R3HCC1 [HTRIdb; PMID 20610535]

Intercellular roles and location: intracellular